TORC2 complex
Organism: Saccharomyces cerevisiae S288C
Complex Portal accession: CPX-1717
Also called: TORC2; Target of rapamycin complex 2; TOR complex 2; TORC2 complex
Assembly: Heterododecamer

Serine/threonine-protein kinase signalling complex required for responses to starvation and stress conditions. Required for cytokinetic actomyosin ring (CAR) morphology and constriction, controls polarity of the actin cytoskeleton, and.regulates the timing and fidelity of cytokinesis.

Properties: Adopts a twofold symmetric rhombohedral structure comprising two copies of each subunit.

Gene Ontology: protein serine/threonine kinase activity (GO:0004674); ATP binding (GO:0005524); TORC2 complex (GO:0031932); establishment or maintenance of actin cytoskeleton polarity (GO:0030950); TOR signaling (GO:0031929); regulation of cell growth (GO:0001558)

Components:
TOR2 (Serine/threonine-protein kinase TOR2, UniProt P32600), 2 copies
TSC11 (Target of rapamycin complex 2 subunit TSC11, UniProt P40061), 2 copies
LST8 (Target of rapamycin complex subunit LST8, UniProt P41318), 2 copies
BIT61 (Target of rapamycin complex 2 subunit BIT61, UniProt P47041), 2 copies
AVO2 (Target of rapamycin complex 2 subunit AVO2, UniProt Q04749), 2 copies
AVO1 (Target of rapamycin complex 2 subunit AVO1, UniProt Q08236), 2 copies

EC: 2.7.11.1
Rhea reactions: RHEA:17989, RHEA:46608
PDB structures: 6EMK
EMDB maps: EMD-3896
Evidence: physical interaction evidence used in manual assertion (ECO:0000353); intact:EBI-2434993
References: PMID 18215152, PMID 15689497, PMID 29170376